XMP biosynthesis via de novo pathway in Dictyostelium discoideum (Social amoeba)

Class: Purine metabolism

Sub-pathway: XMP from IMP
Step 1 of 1: Inosine-5'-monophosphate dehydrogenase, gene impdh, UniProt Q54QQ0, EC 1.1.1.205
  IMP + NAD(+) + H2O = XMP + NADH + H(+) [RHEA:11708]
  Cofactors: K(+)
  Regulation: Mycophenolic acid (MPA) is a non-competitive inhibitor that prevents formation of the closed enzyme conformation by binding to the same site as the amobile flap. In contrast, mizoribine monophosphate (MZP) is a competitive inhibitor that induces the closed conformation. MPA is a potent inhibitor of mammalian IMPDHs but a poor inhibitor of the bacterial enzymes. MZP is a more potent inhibitor of bacterial IMPDH.
  Location: Cytoplasm
  Function: Catalyzes the conversion of inosine 5'-phosphate (IMP) to xanthosine 5'-phosphate (XMP), the first committed and rate-limiting step in the de novo synthesis of guanine nucleotides, and therefore plays an important role in the regulation of cell growth.
  Evidence for the pathway: by sequence model
